The Dystroglycan (DG) Family (TC 9.B.277)

Transporter Classification Database family. Class 9: Incompletely Characterized Transport Systems; subclass 9.B: Putative transport proteins.

The Dystroglycan (DG) Family

The dystroglycan complex is involved in a number of processes including laminin and basement membrane assembly, sarcolemmal stability, cell survival, peripheral nerve myelination, nodal structure, cell migration, and epithelial polarization. Alpha-dystroglycan is an extracellular peripheral glycoprotein that acts as a receptor for extracellular matrix proteins containing laminin-G domains. It is a receptor for laminin-2 (LAMA2) and agrin in peripheral nerve Schwann cells. Beta-dystroglycan (β-dystroglycan; 895 aas, 2 TMSs) is a transmembrane protein that plays important roles in connecting the extracellular matrix to the cytoskeleton. It has the ability to target to the nuclear envelope to maintain nuclear architecture.

Vélez-Aguilera et al. 2018 showed that beta-DG has a nuclear export pathway in myoblasts that depends on the recognition of a nuclear export signal located in its C-terminal TMS. Mutations caused β-DG nuclear accumulation, resulting in mislocalization and decreased levels of emerin and lamin B1 as well as disruption of various nuclear processes in which emerin (centrosome-nucleus linkage and beta-catenin transcriptional activity) and lamin B1 (cell cycle progression and nucleoli structure) are involved.Thus, control of nuclear beta-DG content is physiologically important to preserve proper nuclear envelope structure and activity (Vélez-Aguilera et al. 2018).